Calcium
organism not stated, Comparative Toxicogenomics Database, MeSH D002118

Calcium binds to protein:
- HPCA (PMID 15607944)
- PLSCR1 (PMID 16260419)
- S100A13 (PMID 16122705)

Calcium affects the activity of protein:
- EDN1 (PMID 9352311)
- TRPM4 (PMID 22153976)

Calcium affects the localization of protein:
- NFATC2 (PMID 11592964)
- PRKCG (PMID 18685226)

Calcium results in decreased expression of mRNA:
- CASR (PMID 10048583)

Calcium results in decreased phosphorylation of protein:
- NFATC2 (PMID 11592964)

Calcium results in decreased secretion of protein:
- PTH (PMID 21306167)

Calcium results in increased activity of protein:
- RYR1 (PMID 15326217)

Interactions in context:
- Tacrolimus inhibits the reaction [Calcium inhibits the reaction [Miconazole results in increased activity of ADCY9 protein]] (PMID 30607468)
- AGT protein alternative form results in increased abundance of Calcium (PMID 9920814)
- AGT protein modified form affects the reaction [Reactive Oxygen Species affects the transport of Calcium] (PMID 16894058)
- AGT protein modified form affects the transport of Calcium (PMID 16894058)
- AGT protein modified form results in increased abundance of Calcium (PMID 22306536)
- AGT protein results in increased import of Calcium (PMID 20177073)
- Aspirin inhibits the reaction [AGT protein modified form results in increased abundance of Calcium] (PMID 22306536)
- Calcium deficiency inhibits the reaction [AGT protein results in increased secretion of Choline] (PMID 1903932)
- CYBB protein affects the reaction [AGT protein modified form affects the transport of Calcium] (PMID 16894058)
- Losartan inhibits the reaction [AGT protein modified form results in increased abundance of Calcium] (PMID 22306536)
- TRPC3 protein affects the reaction [AGT protein results in increased import of Calcium] (PMID 20177073)
- TRPC6 protein affects the reaction [AGT protein results in increased import of Calcium] (PMID 20177073)
- ANXA2 protein binds to Calcium (PMID 18508775)
- Aluminum inhibits the reaction [APP protein modified form results in increased transport of Calcium] (PMID 8380642)
- APP protein modified form results in increased transport of Calcium (PMID 8380642)
- Tromethamine inhibits the reaction [APP protein modified form results in increased transport of Calcium] (PMID 8380642)
- Calcium affects the reaction [Chloroquine affects the activity of ASIC1 protein] (PMID 24821433)
- icatibant inhibits the reaction [[KNG1 protein modified form binds to and results in increased activity of BDKRB2 protein] which results in increased abundance of Calcium] (PMID 22554775)
- Indomethacin inhibits the reaction [[KNG1 protein modified form binds to and results in increased activity of BDKRB2 protein] which results in increased abundance of Calcium] (PMID 22554775)
- [KNG1 protein modified form binds to and results in increased activity of BDKRB2 protein] which results in increased abundance of Calcium (PMID 22554775)
- N-((3-(aminomethyl)phenyl)methyl)ethanimidamide inhibits the reaction [[KNG1 protein modified form binds to and results in increased activity of BDKRB2 protein] which results in increased abundance of Calcium] (PMID 22554775)
- bisphenol A inhibits the reaction [CACNA1G protein results in increased transport of Calcium] (PMID 24170242)
- CACNA1G protein results in increased transport of Calcium (PMID 24170242)
- bisphenol A inhibits the reaction [CACNA1H protein results in increased transport of Calcium] (PMID 24170242)
- CACNA1H protein results in increased transport of Calcium (PMID 24170242)
- bisphenol A inhibits the reaction [CACNA1I protein results in increased transport of Calcium] (PMID 24170242)
- CACNA1I protein results in increased transport of Calcium (PMID 24170242)
- CACNA2D1 protein results in increased import of Calcium (PMID 25504062)
- CACNA2D2 protein results in increased import of Calcium (PMID 25504062)
- CACNA2D3 protein results in increased import of Calcium (PMID 25504062)
- CACNA2D4 protein results in increased import of Calcium (PMID 25504062)
- Calcitriol inhibits the reaction [Calcium results in decreased expression of CASR mRNA] (PMID 10048583)
- Calcium binds to and results in increased activity of CASR protein (PMID 7806584)
- Calcium inhibits the reaction [CYBB protein binds to CAV1 protein] (PMID 24835767)
- CFTR protein mutant form affects the transport of Calcium (PMID 22514656)
- [[denufosol tetrasodium affects the activity of P2RY2 protein] which results in increased secretion of Calcium] affects the reaction [CFTR protein mutant form affects the transport of Calcium] (PMID 22514656)
- denufosol tetrasodium inhibits the reaction [CFTR protein mutant form affects the transport of Calcium] (PMID 22514656)
- Calcium binds to and affects the activity of CHRNA7 protein (PMID 16641314)
- EDN1 protein promotes the reaction [Capsaicin results in increased abundance of Calcium] (PMID 19429182)
- EDN1 protein results in increased abundance of Calcium (PMID 9430702)
- Calcium promotes the reaction [anticoagulation factor II, Agkistrodon acutus binds to and results in decreased activity of F10 protein modified form] (PMID 19723511)
- [OR5D18 protein co-treated with GNA15 protein] affects the reaction [Eugenol results in increased abundance of Calcium] (PMID 12767924)
- HNF1A protein mutant form affects the abundance of Calcium (PMID 21784843)
- Calcium promotes the reaction [NAIP protein binds to HPCA protein] (PMID 10899114)
- HPCA protein results in decreased susceptibility to Calcium (PMID 10899114)
- HRC protein binds to Calcium (PMID 17030629)
- KNG1 protein results in increased transport of Calcium (PMID 3742162)
- NAIP protein results in decreased susceptibility to Calcium (PMID 10899114)
- Pyrazoles analog inhibits the reaction [Calcium affects the localization of NFATC2 protein] (PMID 11592964)
- Pyrazoles analog inhibits the reaction [Calcium results in decreased phosphorylation of NFATC2 protein] (PMID 11592964)
- 1,2-bis(2-aminophenoxy)ethane N,N,N',N'-tetraacetic acid acetoxymethyl ester inhibits the reaction [NGF protein results in increased transport of Calcium] (PMID 21981408)
- [Magnesium Sulfate co-treated with Calcium Gluconate] inhibits the reaction [Oxalates inhibits the reaction [NGF protein results in increased transport of Calcium]] (PMID 21981408)
- [Magnesium Sulfate co-treated with Calcium Gluconate] inhibits the reaction [Oxaliplatin inhibits the reaction [NGF protein results in increased transport of Calcium]] (PMID 21981408)
- NGF protein results in increased transport of Calcium (PMID 21981408)
- Oxalates inhibits the reaction [NGF protein results in increased transport of Calcium] (PMID 21981408)
- Oxaliplatin inhibits the reaction [NGF protein results in increased transport of Calcium] (PMID 21981408)
- Calcium affects the reaction [STIM1 protein binds to ORAI1 protein] (PMID 23212906)
- [KB 5-21 binds to and results in decreased activity of OXTR protein] inhibits the reaction [[OXT protein binds to OXTR protein] which results in increased abundance of Calcium] (PMID 11181528)
- [OXT protein binds to OXTR protein] which results in increased abundance of Calcium (PMID 11181528)
- OXT protein results in increased transport of Calcium (PMID 3742162)
- [denufosol tetrasodium affects the activity of P2RY2 protein] which results in increased secretion of Calcium (PMID 22514656)
- Naloxone inhibits the reaction [POMC protein alternative form results in increased abundance of Calcium] (PMID 6193972)
- POMC protein alternative form results in increased abundance of Calcium (PMID 6193972)
- 9,11-linoleic acid inhibits the reaction [[Ascorbic Acid co-treated with Copper analog co-treated with Calcium analog] results in decreased activity of PON1] (PMID 12934671)
- [Ascorbic Acid co-treated with Copper analog co-treated with Calcium analog] results in decreased activity of PON1 (PMID 12934671)
- Linoleic Acid inhibits the reaction [9,11-linoleic acid inhibits the reaction [[Ascorbic Acid co-treated with Copper analog co-treated with Calcium analog] results in decreased activity of PON1]] (PMID 12934671)
- Linoleic Acid inhibits the reaction [trans-10,cis-12-conjugated linoleic acid inhibits the reaction [[Ascorbic Acid co-treated with Copper analog co-treated with Calcium analog] results in decreased activity of PON1]] (PMID 12934671)
- Oleic Acid inhibits the reaction [[Ascorbic Acid co-treated with Copper analog co-treated with Calcium analog] results in decreased activity of PON1] (PMID 12934671)
- trans-10,cis-12-conjugated linoleic acid inhibits the reaction [[Ascorbic Acid co-treated with Copper analog co-treated with Calcium analog] results in decreased activity of PON1] (PMID 12934671)
- Calcium binds to and results in increased activity of PRKCG protein (PMID 18685226)
- Phosphatidylinositol 4,5-Diphosphate inhibits the reaction [PSEN1 protein mutant form inhibits the reaction [TRPM7 protein affects the transport of Calcium]] (PMID 22102510)
- PSEN1 gene mutant form promotes the reaction [TRPM7 protein affects the transport of Calcium] (PMID 22102510)
- PSEN1 protein mutant form inhibits the reaction [TRPM7 protein affects the transport of Calcium] (PMID 22102510)
- PSEN2 gene mutant form promotes the reaction [TRPM7 protein affects the transport of Calcium] (PMID 22102510)
- Calcium affects the activity of and affects the localization of STIM1 protein (PMID 23212906)
- CP 96345 inhibits the reaction [TAC1 protein alternative form results in increased abundance of Calcium] (PMID 7513838)
- TAC1 protein alternative form results in increased abundance of Calcium (PMID 7513838)
- TACR1 protein affects the reaction [TAC1 protein alternative form results in increased abundance of Calcium] (PMID 7513838)
- TGFA protein inhibits the reaction [Neomycin results in decreased abundance of Calcium] (PMID 9263032)
- TGFA protein results in increased abundance of Calcium (PMID 9263032)
- TRPC1 protein inhibits the reaction [TRPC3 protein results in increased transport of Calcium] (PMID 22157757)
- TRPC1 protein inhibits the reaction [TRPC4 protein results in increased transport of Calcium] (PMID 22157757)
- TRPC1 protein inhibits the reaction [TRPC5 protein results in increased transport of Calcium] (PMID 22157757)
- TRPC1 protein inhibits the reaction [TRPC6 protein results in increased transport of Calcium] (PMID 22157757)
- TRPC1 protein inhibits the reaction [TRPC7 protein results in increased transport of Calcium] (PMID 22157757)
- [1-oleoyl-2-acetylglycerol results in increased activity of TRPC3 protein] which results in increased uptake of Calcium (PMID 23131343)
- Manganese inhibits the reaction [[1-oleoyl-2-acetylglycerol results in increased activity of TRPC3 protein] which results in increased uptake of Calcium] (PMID 23131343)
- TRPC3 protein affects the reaction [Manganese inhibits the reaction [Adenosine Triphosphate results in increased uptake of Calcium]] (PMID 23131343)
- TRPC3 protein results in increased transport of Calcium (PMID 22157757)
- TRPC4 protein results in increased transport of Calcium (PMID 22157757)
- TRPC5 protein results in increased transport of Calcium (PMID 22157757)
- TRPC6 protein results in increased transport of Calcium (PMID 22157757)
- TRPC7 protein results in increased transport of Calcium (PMID 22157757)
- TRPM7 protein affects the transport of Calcium (PMID 22102510)
- Capsaicin promotes the reaction [TRPV1 protein results in increased uptake of Calcium] (PMID 17575321)
- capsazepine inhibits the reaction [Capsaicin promotes the reaction [TRPV1 protein results in increased uptake of Calcium]] (PMID 17575321)
- capsazepine inhibits the reaction [Hair Preparations promotes the reaction [TRPV1 protein results in increased uptake of Calcium]] (PMID 17575321)
- Hair Preparations promotes the reaction [TRPV1 protein results in increased uptake of Calcium] (PMID 17575321)
- Sodium Dodecyl Sulfate promotes the reaction [TRPV1 protein results in increased uptake of Calcium] (PMID 17575321)
- TRPV1 protein affects the transport of Calcium (PMID 18852901)
- TRPV1 protein results in increased transport of Calcium (PMID 11358970)
- TRPV1 protein results in increased uptake of Calcium (PMID 17575321)
- [5,6-epoxy-8,11,14-eicosatrienoic acid results in increased activity of TRPV4 protein] which results in increased transport of Calcium (PMID 22187434)

Effects on cell and tissue processes:
- Calcium promotes the reaction [Viper Venoms results in increased 1,2-diacyl-sn-glycero-3-phosphocholine metabolic process], in Cell-Free System (PMID 30239061)
- Calcium affects apoptotic process, in Retina (PMID 9394492)
- Diltiazem inhibits the reaction [[[Glucose results in increased abundance of Calcium] which results in increased activity of CASP3 protein] which results in increased apoptotic process], in Muscle, Smooth, Vascular, Myocytes, Smooth Muscle, Cells, Cultured (PMID 20973294)
- Diltiazem inhibits the reaction [[Glucose results in increased abundance of Calcium] which results in increased apoptotic process], in Muscle, Smooth, Vascular, Myocytes, Smooth Muscle, Cells, Cultured (PMID 20973294)
- [[Glucose results in increased abundance of Calcium] which results in increased activity of CASP3 protein] which results in increased apoptotic process, in Muscle, Smooth, Vascular, Myocytes, Smooth Muscle, Cells, Cultured (PMID 20973294)
- [Glucose results in increased abundance of Calcium] which results in increased apoptotic process, in Muscle, Smooth, Vascular, Myocytes, Smooth Muscle, Cells, Cultured (PMID 20973294)
- Calcium affects cell death (PMID 11226671)
- Calcitriol promotes the reaction [Calcium results in increased cell differentiation], in Keratinocytes (PMID 10048583)
- Calcium affects cell differentiation (PMID 20530298)
- Calcium results in increased cell differentiation, in Keratinocytes (PMID 10048583)
- Calcium affects cell population proliferation (PMID 20530298)
- Calcium inhibits the reaction [Morphine results in decreased chemical synaptic transmission], in Ganglia, Sympathetic (PMID 6258392)
- Magnesium inhibits the reaction [Calcium inhibits the reaction [Morphine results in decreased chemical synaptic transmission]], in Ganglia, Sympathetic (PMID 6258392)
- Calcium affects the reaction [OXT protein results in increased excitatory postsynaptic potential], in Posterior Horn Cells, Cells, Cultured (PMID 9502799)
- Calcium deficiency inhibits the reaction [AGT protein modified form results in increased gluconeogenesis], in Hepatocytes, Cells, Cultured (PMID 747659)
- Calcium deficiency inhibits the reaction [AVP protein results in increased gluconeogenesis], in Hepatocytes, Cells, Cultured (PMID 747659)
- Calcium deficiency inhibits the reaction [OXT protein results in increased gluconeogenesis], in Hepatocytes, Cells, Cultured (PMID 747659)
- Calcium affects the reaction [Histamine results in increased glycogen catabolic process] (PMID 7513838)
- [putranjivain A results in decreased abundance of Calcium] which results in decreased histamine secretion involved in inflammatory response, in Mast Cells (PMID 24361550)
- Calcium results in increased histamine secretion mediated by immunoglobulin, in Basophils (PMID 2434591)
- [POMC co-treated with Calcium] results in decreased lipid biosynthetic process, in Adipocytes (PMID 211024)
- Calcium affects the reaction [Calcimycin results in increased neutrophil activation], in Neutrophils (PMID 3667109)
- Calcium affects protein homooligomerization (PMID 23212906)
- Calcium affects the reaction [Arsenic Trioxide results in increased release of cytochrome c from mitochondria], in Mitochondria (PMID 16132712)
